Pathway figure: Schematic representation of S-SMase and L-SMase localization and metabolic action
Paper: Regulated Secretion of Acid Sphingomyelinase. Russell W. Jenkins, et al. J Biol Chem. 2010 Nov 12;285(46):35706-35718. PMC2975195, FIGURE 11
Candidate Homo sapiens genes, from OCR of the figure and alias matching: TNF, IL1A, IL1B

Caption: Schematic representation of S-SMase and L-SMase localization and metabolic action. In response to inflammatory cytokine challenge, the common aSMase precursor (pro-aSMase) is selectively shuttled away from the lysosomal pathway and toward the Golgi secretory pathway. Up-regulation of S-SMase in response to TNF-α or IL-1β is associated with a selective elevation in particular the long-chain Cer species (LC-Cer) (e.g. C16-Cer), which is not evident in cells overexpressing the secretion-incompetent S508A mutant. On the other hand, both WT and S508A aSMase exhibit elevations in L-SMase activity with associated increases in selective very long-chain Cer species (VLC-Cer) (e.g. C26:1-Cer). Ser508 is a putative phosphorylation site that may influence trafficking of pro-aSMase at the level of the Golgi.
